Pathway figure: Regulatory network and interplay of hepatokines, stellakines, myokines and adipokines in nonalcoholic fatty liver diseases and nonalcoholic steatohepatitis
Paper: Regulatory network and interplay of hepatokines, stellakines, myokines and adipokines in nonalcoholic fatty liver diseases and nonalcoholic steatohepatitis. Bing Yang, et al. Front Endocrinol (Lausanne). 2022;13:1007944. PMC9578007, F5
Text mining of the figure suggests these Homo sapiens genes: TNR, AHNAK, TNF, SELENOP, FETUB, EGFR, LEP, HSD17B13, RARRES2, ADIPOQ, RETN, FNDC5, BDNF, EDA, SPARC, NAMPT, IL15, IL6, METRNL, FST, MSTN

Caption: Ingenuity pathway analysis (IPA) of SELENOP, EDA and FETUB. (A) IPA investigated the molecular pathways of SELENOP involved in NAFLD and NASH. All identified pathways of SELENOP were screened individually. Representative canonical pathways of SELENOP are associated with other related genes of NAFLD and NASH. Functional relationships of these genes and SELENOP are depicted using straight lines with arrows. SELENOP is functionally related to 1. Hepatic stellate cell signaling and 2. NF-κB signaling (Right). (B, C) IPA investigated the molecular pathways of EDA and FETUB involved in NAFLD and NASH. All identified pathways of EDA and FETUB were screened individually. (D–F) IPA investigated the molecular pathways of Adipokine, Stellakine and Myokine network.
